Mometasone Furoate
Rattus norvegicus, Comparative Toxicogenomics Database, MeSH D000068656

Mometasone Furoate binds to protein:
- Nr3c1 (PMID 16507850)
